Type: protein
Organism: Homo sapiens

Curated causal relations that act on it:
- TFEB (Transcription factor EB) increases the expression of [this protein] by transcriptional regulation (indirect).
  Evidence (PMID 33176151): Genes responsive to high, sustained levels of nuclear TFEB induced by Torin treatment included CTSF, NPC2, BLOC1S3, and BLOC1S2, which function in lysosomal degradation, transport, and biogenesis; [this protein], NDUFA13, NDUFA8, NDUFA1, NDUFB10, and NDUFAF2, subunits of mitochondrial NADH dehydrogenase; PPARG and PPARGC1A, a nuclear receptor and co-factor regulating lipid metabolism; and BHLHE40 and BHLHE41, two transcriptional repressors (Figures 4B and 4D; Table S4).

Regulated entity: NDUFS4
Identifier: O43181
Protein name: NADH dehydrogenase [ubiquinone] iron-sulfur protein 4, mitochondrial